Fibroblast growth factor receptors and genes that are involved in FGF pathway were analyzed by IPA in KC iPSC compared with normal iPSC
Modeling Keratoconus Using Induced Pluripotent Stem Cells. Roy Joseph, et al. Invest Ophthalmol Vis Sci. 2016 Jul;57(8):3685-3697. PMC5996875, F4

Fibroblast growth factor receptors and genes that are involved in FGF pathway were analyzed by IPA in KC iPSC compared with normal iPSC. The genes that are upregulated or downregulated are shown. Fibroblast growth factor signal transduction. Formation of the FGF:FGFR:HS signaling complex causes the activation of the intracellular kinase domains and the cross-phosphorylation of tyrosines on the FGFRs. FRS2 interacts with the phosphorylated tyrosines and is phosphorylated itself. FRS2 then activates the adaptor protein Grb2 that associates with SOS, a nucleotide exchange factor that activates Ras. Ras is a small GTP binding protein that activates Raf, which activates MEK and that activates ERK, the downstream targets are the cell differentiation, cell growth, and morphogenesis. FRS2 activity also activates phosphoinositide-3 kinase, which activates AKT/PKB and it affects cell survival. PLCγ binds the actvated FGFR by its SH2 domain and then generates inositol-1,4,5-trisphosphate and DAG from phosphotidylinositol-4,5-diphosphate resulting in the activation of protein kinase C and the release of intracellular calcium. The downstream targets also affect angiogenesis, which are through the JNK and p38MAPK.

Text mining of the figure suggests these Homo sapiens genes: FGF1, FGFR1, FGFRL1, HGF, GRB2, HRAS, PLCG1, ITPR1, STAT3, MAPKAPK2
